Curated chemical-gene interactions, Comparative Toxicogenomics Database
Organism: Dicentrarchus labrax

The compound results in increased expression of mRNA:
- TNFA (PMID 21764455)

Compound: Fuel Oils (MeSH D005648)
